a lyso-cardiolipin (cpd43740) in ModelSEED biochemistry

Synonyms: lyso-CL

MetaCyc a-lyso-cardiolipin

Formed in:
- a lyso-cardiolipin [outside] <=> a lyso-cardiolipin [inside] (rxn58386)